beta-diketone hydrolase
EC 3.7.1.7
Class: Hydrolases > Acting on carbon-carbon bonds > In ketonic substances
Systematic name: nonane-4,6-dione acylhydrolase
Also called: oxidized PVA hydrolase

Reaction:
- nonane-4,6-dione + H2O = pentan-2-one + butanoate

Reactions in KEGG:
- Nonane-4,6-dione + H2O <=> Pentan-2-one + Butanoic acid (R03781)

Substrates:
- nonane-4,6-dione; H2O

Products:
- pentan-2-one; butanoate

Comment:
- Also acts on the product of the action of EC 1.1.3.18 secondary-alcohol oxidase, on polyvinyl alcohols; involved in the bacterial degradation of polyvinyl alcohol.

Orthologs:
- beta-diketone hydrolase (oph, K28957)

History:
- EC 3.7.1.7 created 1989

References:
- Sakai K et al. Separation of secondary alcohol oxidase and oxidized poly(vinyl alcohol) hydrolase by hydrophobic and dye-ligand chromatographies. Agric Biol Chem 47:153-155 (1983)
- Sakai K et al. A new enzyme, beta-diketone hydrolase: a component of a poly(vinyl alcohol)-degrading enzyme preparation. Agric Biol Chem 49:1901-1902 (1985)
